Drug: Conestat alfa (INN)
KEGG drug D10845
Also called: Ruconest (TN)

Properties
Type: Peptide
Sequence: NPNATSSSSQ DPESLQDRGE GKVATTVISK MLFVEPILEV SSLPTTNSTT NSATKITANT TDEPTTQPTT EPTTQPTIQP TQPTTQLPTD SPTQPTTGSF CPGPVTLCSD LESHSTEAVL GDALVDFSLK LYHAFSAMKK VETNMAFSPF SIASLLTQVL LGAGENTKTN LESILSYPKD FTCVHQALKG FTTKGVTSVS QIFHSPDLAI RDTFVNASRT LYSSSPRVLS NNSDANLELI NTWVAKNTNN KISRLLDSLP SDTRLVLLNA IYLSAKWKTT FDPKKTRMEP FHFKNSVIKV PMMNSKKYPV AHFIDQTLKA KVGQLQLSHN LSLVILVPQN LKHRLEDMEQ ALSPSVFKAI MEKLEMSKFQ PTLLTLPRIK VTTSQDMLSI MEKLEFFDFS YDLNLCGLTE DPDLQVSAMQ HQTVLELTET GVEAAAASAI SVARTLLVFE VQQPFLFVLW DQQHKFPVFM GRVYDPRA (Disulfide bridge: 101-406, 108-183)

Efficacy
C1 esterase inhibitor

Diseases
Hereditary angioedema

Targets
C1R
C1S
KLKB1

Pathways of the targets
Complement and coagulation cascades (hsa04610)

Classification
Anatomical Therapeutic Chemical (ATC) classification > B BLOOD AND BLOOD FORMING ORGANS > B06 OTHER HEMATOLOGICAL AGENTS > B06A OTHER HEMATOLOGICAL AGENTS > B06AC Drugs used in hereditary angioedema > B06AC04 Conestat alfa
Target-based classification of drugs > Peptidases and inhibitors > Serine peptidases > Chymotrypsin family > KLKB1
Target-based classification of drugs > Peptidases and inhibitors > Serine peptidases > Chymotrypsin family > C1R
Target-based classification of drugs > Peptidases and inhibitors > Serine peptidases > Chymotrypsin family > C1S
New drug approvals in Europe [br08329.html] > European public assessment reports (EPAR) authorised medicine

Comment
Treatment of angioedemas, hereditary
ATC code: B06AC04
Product: D10845<US>

Cross-references
CAS: 80295-38-1
PubChem: 319902645
